# 3-hydroxy-5-methylhex-4-enoyl-CoA:NAD+ oxidoreductase
KEGG reaction R08094

[Equation]
3-Hydroxy-5-methylhex-4-enoyl-CoA + NAD+ <=> 5-Methyl-3-oxo-4-hexenoyl-CoA + NADH + H+

[Compounds]
NAD+ (C00003, C21H28N7O14P2)
NADH (C00004, C21H29N7O14P2)
H+ (C00080, H)
3-Hydroxy-5-methylhex-4-enoyl-CoA (C16469, C28H46N7O18P3S)
5-Methyl-3-oxo-4-hexenoyl-CoA (C16471, C28H44N7O18P3S)

[Substrate-product pairs]
NAD+ / NADH (RC00001)
3-Hydroxy-5-methylhex-4-enoyl-CoA / 5-Methyl-3-oxo-4-hexenoyl-CoA (RC00241)

[Pathways]
Pinene, camphor and geraniol degradation (map00907)
Microbial metabolism in diverse environments (map01120)

[Enzymes]
3-hydroxyacyl-CoA dehydrogenase (EC 1.1.1.35)

[Orthologs]
3-hydroxyacyl-CoA dehydrogenase (HADH, K00022): human HADH
3-hydroxyacyl-CoA dehydrogenase / enoyl-CoA hydratase / 3-hydroxybutyryl-CoA epimerase (fadJ, K01782): E. coli fadJ
3-hydroxyacyl-CoA dehydrogenase / enoyl-CoA hydratase / 3-hydroxybutyryl-CoA epimerase / enoyl-CoA isomerase (fadB, K01825): E. coli fadB
